A mathematical model


Species
- tthcudp: initial 1
- iasp: initial 1
- dna: initial 1
- phe: initial 1
- alac_S: initial 1
- aoxp: initial 1
- hybyr: initial 1
- a_5mthg_e: initial 1; fixed
- a_4hlt: initial 1
- ade: initial 1
- s2mbcoa: initial 1
- trnaglnyl: initial 1
- ru5p: initial 1
- ahup: initial 1
- trnaile: initial 1
- aglu: initial 1
- hisal: initial 1
- trnatyr: initial 1
- mbcoa: initial 1
- fmn: initial 1
- cair: initial 1
- e4p: initial 1
- rib_D: initial 1
- pmcoa: initial 1
- trnaasn: initial 1
- cbasp: initial 1
- methmpt: initial 1
- dtdp: initial 1
- udp: initial 1
- idp: initial 1
- uppg1: initial 1
- dpcoa: initial 1
- accoa: initial 1
- a_78hptab5p: initial 1
- adp: initial 1
- cdp: initial 1
- phosphoplipid: initial 1
- ditp: initial 1
- gdp: initial 1
- db4p: initial 1
- iacp: initial 1
- mcsn: initial 1
- man1p: initial 1
- a_3dhq: initial 1
- cd2: initial 1
- emm: initial 1
- trnasec: initial 1
- formate: initial 1
- cit: initial 1
- gam1p: initial 1
- asptrna: initial 1
- gly: initial 1
- apoc: initial 1
- h: initial 1
- cd2_e: initial 1; fixed
- lys: initial 1
- xan: initial 1
- h2_e: initial 1; fixed
- trnaleu: initial 1
- copre3: initial 1
- thmpt: initial 1
- n2_e: initial 1; fixed
- a_4mpetz: initial 1
- napthm: initial 1
- a_13dpg: initial 1
- cof420_0: initial 1
- h2s_e: initial 1; fixed
- pyr5p: initial 1
- uacmau: initial 1
- rfab: initial 1
- nh3_e: initial 1; fixed
- a_2mm: initial 1
- thpp: initial 1
- urea_e: initial 1; fixed
- udpDgal: initial 1
- a_3slala: initial 1
- xmp: initial 1
- electron: initial 1
- trnacys: initial 1
- didp: initial 1
- gua: initial 1
- anth: initial 1
- ppi: initial 1
- co_2: initial 1
- trnagly: initial 1
- ump: initial 1
- imp: initial 1
- dnptp: initial 1
- lys_e: initial 1; fixed
- pi: initial 1
- amp: initial 1
- cmp: initial 1
- gmp: initial 1
- VitB12: initial 1
- a_2ipmal: initial 1
- mlthf: initial 1
- a_1hydtc_e: initial 1; fixed
- nicrns: initial 1
- hisl: initial 1
- actyn: initial 1
- s_lac: initial 1
- a_2oival: initial 1
- pre3b: initial 1
- semth: initial 1
- succoa: initial 1
- pre3a: initial 1
- agnt: initial 1
- ala: initial 1
- sertrna: initial 1
- fgam: initial 1
- ddhrb: initial 1
- scl: initial 1
- copre8: initial 1
- mgdnt: initial 1
- ni2: initial 1
- ACP: initial 1
- cysteate: initial 1
- spmd: initial 1
- nic: initial 1
- a_7oxhep: initial 1
- ambpt: initial 1
- amob_e: initial 1; fixed
- a_2dhp: initial 1
- thf: initial 1
- mhdt: initial 1
- biomass: initial 1
- ahdt: initial 1
- dhmtpz: initial 1
- e4hglu: initial 1
- a_2hethpp: initial 1
- btn_e: initial 1; fixed
- spermn: initial 1
- ldpg: initial 1
- a_4ppan: initial 1
- cof420h2: initial 1
- rthio: initial 1
- ser: initial 1
- trnaselcys: initial 1
- mobd_e: initial 1; fixed
- f6p: initial 1
- protein: initial 1
- dctp: initial 1
- skm: initial 1
- prnoate: initial 1
- h2o: initial 1
- mtr1p_e: initial 1; fixed
- cof420_1: initial 1
- agm: initial 1
- a_78dptf5p: initial 1
- air: initial 1
- pro: initial 1
- ala_e: initial 1; fixed
- tyrtrna: initial 1
- dasn: initial 1
- argtrna: initial 1
- srhc: initial 1
- oaa: initial 1
- fthmpt: initial 1
- fc1p: initial 1
- mg2_e: initial 1; fixed
- com_s_s_cob: initial 1
- apcad: initial 1
- dhmbn: initial 1
- histrna: initial 1
- ppbng: initial 1
- a_2plac_e: initial 1; fixed
- s7p: initial 1
- trnatrp: initial 1
- Soluble_pools: initial 1
- afapdrp: initial 1
- asn: initial 1
- arg: initial 1
- valtrna: initial 1
- dcdp: initial 1
- shcys: initial 1
- csn: initial 1
- dmpp: initial 1
- a_2oxglu: initial 1
- napthah: initial 1
- gsn: initial 1
- fdxrd: initial 1
- cof420_3: initial 1
- w_e: initial 1; fixed
- cgmp: initial 1
- dgmp: initial 1
- igp: initial 1
- fmfr: initial 1
- asp_d: initial 1
- CDP_archaeol: initial 1
- npran: initial 1
- cacn: initial 1
- smtc: initial 1
- pardb: initial 1
- mg2: initial 1
- tyrmn: initial 1
- a_5aprau: initial 1
- dc: initial 1
- indole: initial 1
- h2s: initial 1
- applp: initial 1
- a_5a4ic: initial 1
- Pimeloyl__acp_: initial 1
- tcpl: initial 1
- grdp: initial 1
- dgly: initial 1
- copre6: initial 1
- val: initial 1
- ccpl: initial 1
- mal: initial 1
- agsa: initial 1
- so3: initial 1
- thrtrna: initial 1
- adn: initial 1
- mbecoa: initial 1
- a_8aonn: initial 1
- a_2dr1p: initial 1
- s26dap: initial 1
- pi_e: initial 1; fixed
- ipdp: initial 1
- ura_e: initial 1; fixed
- w: initial 1
- xtp: initial 1
- crtn: initial 1
- a_2r3sipmal: initial 1
- hmgcoa: initial 1
- nad: initial 1
- utp: initial 1
- pim: initial 1
- datp: initial 1
- itp: initial 1
- fad: initial 1
- hbtc: initial 1
- ophser: initial 1
- g3p: initial 1
- dutp: initial 1
- atp: initial 1
- ctp: initial 1
- ohcoa: initial 1
- dadsn: initial 1
- gtp: initial 1
- dhf: initial 1
- fe3: initial 1
- hpap_e: initial 1; fixed
- x5p: initial 1
- a_4pasp: initial 1
- rnam: initial 1
- dann: initial 1
- udp_glu: initial 1
- copre5b: initial 1
- pram: initial 1
- cpad5p: initial 1
- coa: initial 1
- dhamt: initial 1
- dtmp: initial 1
- pslac: initial 1
- dhmpt: initial 1
- COM: initial 1
- a_3h3mop: initial 1
- formate_e: initial 1; fixed
- urea: initial 1
- uppg3: initial 1
- hrdn: initial 1
- r5p: initial 1
- a_4ppncys: initial 1
- man6p: initial 1
- nadh: initial 1
- selp: initial 1
- csn_e: initial 1; fixed
- nmn: initial 1
- trnaglu: initial 1
- gam6p: initial 1
- nadp: initial 1
- trnaglmn: initial 1
- trnaasnyl: initial 1
- mthsel: initial 1
- dadp: initial 1
- dnpt: initial 1
- nh3: initial 1
- trp: initial 1
- aclact: initial 1
- thmmp: initial 1
- pramp: initial 1
- dudp: initial 1
- co2_e: initial 1; fixed
- rbz_e: initial 1; fixed
- acetate: initial 1
- thr3p: initial 1
- ni2_e: initial 1; fixed
- lacald: initial 1
- cobya: initial 1
- agdpcbi: initial 1
- a_23dhmb: initial 1
- acobh: initial 1
- mev_R: initial 1
- na: initial 1
- fe2: initial 1
- glycogen: initial 1
- ribflv: initial 1
- a_2oxbut: initial 1
- sahc: initial 1
- mthp: initial 1
- aicar: initial 1
- biomass_e: initial 1; fixed
- nh4_e: initial 1; fixed
- trnaseryl: initial 1
- a_2pg: initial 1
- a_3pg: initial 1
- a_4abz: initial 1
- trnamet: initial 1
- duri: initial 1
- xan_e: initial 1; fixed
- prfica: initial 1
- chrs: initial 1
- copre4: initial 1
- dmbz: initial 1
- ppcoa: initial 1
- iletrna: initial 1
- claald: initial 1
- dmlz: initial 1
- selt: initial 1
- maacoa: initial 1
- sheme: initial 1
- pptn: initial 1
- r2mm: initial 1
- acobda: initial 1
- dna5mc: initial 1
- cadv: initial 1
- mtthmpt: initial 1
- dgdp: initial 1
- sdaop: initial 1
- ggdp: initial 1
- dnad: initial 1
- copre5a: initial 1
- hoxglu: initial 1
- oxa: initial 1
- btamp: initial 1
- phaccoa: initial 1
- hcarb: initial 1
- pyr: initial 1
- fgar: initial 1
- addth: initial 1
- tyr: initial 1
- cPMP: initial 1
- a_23gglyc1p: initial 1
- gar: initial 1
- dhap: initial 1
- actn_R: initial 1
- ch4_e: initial 1; fixed
- bcoa: initial 1
- dhptdn: initial 1
- a_5pmev: initial 1
- a_2plac: initial 1
- etoh: initial 1
- aacoa: initial 1
- ind3ac: initial 1
- a_78dptftp: initial 1
- dhphe: initial 1
- pratp: initial 1
- co1dam: initial 1
- doroa: initial 1
- prph: initial 1
- hco3_e: initial 1; fixed
- his: initial 1
- co_2_e: initial 1; fixed
- aglup: initial 1
- a_1hydtc: initial 1
- pre6a: initial 1
- prpp: initial 1
- a_78dnpt3p: initial 1
- amob: initial 1
- ccald: initial 1
- a_5mta: initial 1
- en6lip: initial 1
- glyclt: initial 1
- a_3pser: initial 1
- tcudp: initial 1
- glu: initial 1
- gdpman: initial 1
- dcmp: initial 1
- sama: initial 1
- a_4ampm: initial 1
- a_78dptr5p: initial 1
- acetate_e: initial 1; fixed
- pc2: initial 1
- mfr: initial 1
- ps: initial 1
- cytdn: initial 1
- hislp: initial 1
- mo: initial 1
- hmbil: initial 1
- h2o_e: initial 1; fixed
- co: initial 1
- a_2hydoxglu: initial 1
- e6lip: initial 1
- daprap: initial 1
- a_5alev: initial 1
- thrds: initial 1
- a_3sfpyr: initial 1
- amy: initial 1
- hcys: initial 1
- succ: initial 1
- dcamp: initial 1
- cba: initial 1
- cystrna: initial 1
- a_3phpyr: initial 1
- nacorn: initial 1
- trptrna: initial 1
- naptal: initial 1
- ile: initial 1
- leu: initial 1
- icit: initial 1
- hmisc: initial 1
- saicar: initial 1
- trnaalanyl: initial 1
- glx: initial 1
- fmnh2: initial 1
- codhpre6: initial 1
- btn: initial 1
- c2h4: initial 1
- na_e: initial 1; fixed
- pstrna: initial 1
- padn: initial 1
- pythp: initial 1
- dkfp: initial 1
- fthf: initial 1
- so4_e: initial 1; fixed
- trnaser: initial 1
- oxygen: initial 1
- tpp: initial 1
- disnp: initial 1
- Nmtyr: initial 1
- pant_R: initial 1
- nadph: initial 1
- trnapseryl: initial 1
- pan4p: initial 1
- hmoa: initial 1
- cpp: initial 1
- trnaleucyl: initial 1
- fpp: initial 1
- a_7mrhpt: initial 1
- hser: initial 1
- pep: initial 1
- fum: initial 1
- dasn_e: initial 1; fixed
- dlglu: initial 1
- nagn1p: initial 1
- a_3slac: initial 1
- quln: initial 1
- slac: initial 1
- gln: initial 1
- ig3p: initial 1
- dm78dhmpt: initial 1
- copre7: initial 1
- oxygen_e: initial 1; fixed
- protrna: initial 1
- a_7merhthr: initial 1
- glyc1p: initial 1
- orot5p: initial 1
- r1p: initial 1
- Glycald_e: initial 1; fixed
- pro_e: initial 1; fixed
- trnaala: initial 1
- trnahis: initial 1
- trnaval: initial 1
- dtbt: initial 1
- ttfdp: initial 1
- pht: initial 1
- cbp: initial 1
- pre6b: initial 1
- f1p: initial 1
- g1p: initial 1
- coshrdn: initial 1
- so4: initial 1
- sam: initial 1
- ind3ac_e: initial 1; fixed
- mo_e: initial 1; fixed
- phetrna: initial 1
- mglyx: initial 1
- cob: initial 1
- trnathr: initial 1
- camp: initial 1
- damp: initial 1
- acald: initial 1
- insn: initial 1
- prfa: initial 1
- ptrc: initial 1
- xtsn: initial 1
- dump: initial 1
- lprtn: initial 1
- citr: initial 1
- orot: initial 1
- trnalysyl: initial 1
- ggrglyc1p: initial 1
- thr: initial 1
- lct: initial 1
- asp: initial 1
- thym: initial 1
- btc: initial 1
- fdox: initial 1
- trnaasp: initial 1
- mocof: initial 1
- trnaarg: initial 1
- mthg_e: initial 1; fixed
- itcn: initial 1
- glyald: initial 1
- copp1: initial 1
- mthmpt: initial 1
- ch4: initial 1
- actn: initial 1
- a_5dpmev: initial 1
- mpcoa: initial 1
- a_23dpa: initial 1
- mobd: initial 1
- a_23h3mop: initial 1
- adocbi: initial 1
- trnapro: initial 1
- a_2secys: initial 1
- pre5: initial 1
- a_36dahx: initial 1
- metsela: initial 1
- h2: initial 1
- orn: initial 1
- g6p: initial 1
- n2: initial 1
- a_5cpsk: initial 1
- hmnapth: initial 1
- a_3spyr: initial 1
- a_2sipmal: initial 1
- ppyr: initial 1
- a_26dap: initial 1
- adocbip: initial 1
- sald: initial 1
- nh4: initial 1
- mbpt: initial 1
- a_2mahmp: initial 1
- hpyr: initial 1
- thymd: initial 1
- dgtp: initial 1
- mpyr: initial 1
- dplr: initial 1
- a_2oxsub: initial 1
- asntrna: initial 1
- a_25adrpn: initial 1
- fald: initial 1
- cdpdg: initial 1
- seld: initial 1
- so3_e: initial 1; fixed
- shk3p: initial 1
- fadh2: initial 1
- trnalys: initial 1
- dhma: initial 1
- uacmam: initial 1
- selnt_e: initial 1; fixed
- a_4ahmmp: initial 1
- a_3dsk: initial 1
- Glycald: initial 1
- cof3: initial 1
- hco3: initial 1
- aribau: initial 1
- a_2ip3os: initial 1
- cof430: initial 1
- cof420: initial 1
- a_2a4h78dnpt: initial 1
- trnaphe: initial 1
- prufa: initial 1
- nicrnt: initial 1
- glc: initial 1
- rbz: initial 1
- uacgam: initial 1
- a_3mop: initial 1
- a_4mop: initial 1
- a_78dptapr: initial 1
- asp4sa: initial 1
- dhpeg: initial 1
- cys_e: initial 1; fixed
- hemt: initial 1
- h_e: initial 1; fixed
- a_2ahbut: initial 1
- trnametyl: initial 1
- cys: initial 1
- dpmn: initial 1
- tdpa: initial 1
- trnagln: initial 1
- M26daP: initial 1
- uri: initial 1
- apol: initial 1
- hgbam: initial 1
- glytrna: initial 1
- itcncoa: initial 1
- Fe3_e: initial 1; fixed
- co2dam: initial 1
- glutrna: initial 1
- acmana: initial 1
- dttp: initial 1
- capri: initial 1
- a_34hpp: initial 1
- dg: initial 1
- pre4: initial 1
- met: initial 1
- args5p: initial 1
- rna: initial 1
- pim_e: initial 1; fixed
- fe2_e: initial 1; fixed
- mteths: initial 1
- co2: initial 1
- trnaselmet: initial 1
- pac: initial 1
- a_3h2mbcoa: initial 1
- a_24dnt: initial 1
- ura: initial 1
- mtr1p: initial 1

Reactions
1. R1: g1p <=> g6p
   rate = v_1()
   with v_1 = 1
2. R2: adp + glc => amp + g6p
   rate = v_2()
   with v_2 = 1
3. R3: g3p + nadp + h2o => a_3pg + nadph + h
   rate = v_3()
   with v_3 = 1
4. R4: atp + a_3pg <=> adp + a_13dpg
   rate = v_4()
   with v_4 = 1
5. R5: a_2pg <=> a_3pg
   rate = v_5()
   with v_5 = 1
6. R6: a_2pg <=> pep + h2o
   rate = v_6()
   with v_6 = 1
7. R7: atp + pyr <=> adp + pep
   rate = v_7()
   with v_7 = 1
8. R8: 2 fdox + coa + pyr <=> 2 fdxrd + accoa + co2 + 2 h
   rate = v_8()
   with v_8 = 1
9. R9: en6lip + nad <=> e6lip + nadh + h
   rate = v_9()
   with v_9 = 1
10. R10: etoh + nad <=> acald + nadh + h
   rate = v_10()
   with v_10 = 1
11. R11: g6p <=> f6p
   rate = v_11()
   with v_11 = 1
12. R12: fpp + h2o => f6p + pi
   rate = v_12()
   with v_12 = 1
13. R13: fpp <=> dhap + g3p
   rate = v_13()
   with v_13 = 1
14. R14: g3p <=> dhap
   rate = v_14()
   with v_14 = 1
15. R15: g3p + pi + nad <=> a_13dpg + nadh + h
   rate = v_15()
   with v_15 = 1
16. R16: g3p + pi + nadp <=> a_13dpg + nadph + h
   rate = v_16()
   with v_16 = 1
17. R17: g3p + h2o + 2 fdox => a_3pg + 2 h + 2 fdxrd
   rate = v_17()
   with v_17 = 1
18. R18: mal + nadp => nadph + pyr + co2 + h
   rate = v_18()
   with v_18 = 1
19. R19: mal + nad => nadh + pyr + h + co2
   rate = v_19()
   with v_19 = 1
20. R20: 2 fdxrd + co2 + 2 h + ppcoa => 2 fdox + 2 a_2oxbut + coa
   rate = v_20()
   with v_20 = 1
21. R21: oaa + atp => adp + co2 + pep
   rate = v_21()
   with v_21 = 1
22. R22: oaa + pi <=> h2o + co2 + pep
   rate = v_22()
   with v_22 = 1
23. R23: atp + acetate + coa => accoa + amp + ppi
   rate = v_23()
   with v_23 = 1
24. R24: accoa + adp + pi => acetate + atp + coa
   rate = v_24()
   with v_24 = 1
25. R25: atp + pyr + hco3 + h => adp + pi + oaa
   rate = v_25()
   with v_25 = 1
26. R26: mal + nad <=> oaa + nadh + h
   rate = v_26()
   with v_26 = 1
27. R27: mal <=> fum + h2o
   rate = v_27()
   with v_27 = 1
28. R28: atp + succ + coa <=> adp + pi + succoa
   rate = v_28()
   with v_28 = 1
29. R29: 2 fdxrd + succoa + co2 + 2 h => 2 fdox + a_2oxglu + coa
   rate = v_29()
   with v_29 = 1
30. R30: adp + f6p => amp + fpp
   rate = v_30()
   with v_30 = 1
31. R31: ru5p <=> x5p
   rate = v_31()
   with v_31 = 1
32. R32: atp + rib_D <=> adp + r5p
   rate = v_32()
   with v_32 = 1
33. R33: r5p <=> ru5p
   rate = v_33()
   with v_33 = 1
34. R34: atp + r5p <=> amp + prpp
   rate = v_34()
   with v_34 = 1
35. R35: ahup <=> f6p
   rate = v_35()
   with v_35 = 1
36. R36: s7p + g3p <=> r5p + x5p
   rate = v_36()
   with v_36 = 1
37. R37: s7p + g3p <=> e4p + f6p
   rate = v_37()
   with v_37 = 1
38. R38: f6p + g3p <=> e4p + x5p
   rate = v_38()
   with v_38 = 1
39. R39: ru5p + fald <=> ahup
   rate = v_39()
   with v_39 = 1
40. R40: r1p <=> r5p
   rate = v_40()
   with v_40 = 1
41. R41: 2 fdox + h2 <=> 2 fdxrd + 2 h
   rate = v_41()
   with v_41 = 1
42. R42: fmfr + h2o => formate + mfr
   rate = v_42()
   with v_42 = 1
43. R43: fmfr + thmpt <=> mfr + fthmpt
   rate = v_43()
   with v_43 = 1
44. R44: methmpt + h2 => mtthmpt + h
   rate = v_44()
   with v_44 = 1
45. R45: fthmpt + h => methmpt + h2o
   rate = v_45()
   with v_45 = 1
46. R46: mtthmpt + cof420h2 <=> cof420 + methmpt
   rate = v_46()
   with v_46 = 1
47. R47: a_34hpp + aribau + 2 sam + h2o => ddhrb + 2 met + 2 dasn + oxa + nh3
   rate = v_47()
   with v_47 = 1
48. R48: ddhrb + ldpg => cof420_0 + gmp
   rate = v_48()
   with v_48 = 1
49. R49: cof420_0 + gtp + glu => cof420_1 + gdp + pi
   rate = v_49()
   with v_49 = 1
50. R50: cof420_1 + gtp + glu => cof420 + gdp + pi
   rate = v_50()
   with v_50 = 1
51. R51: a_2plac + gtp => ldpg + ppi
   rate = v_51()
   with v_51 = 1
52. R52: atp + cof420 + glu => adp + cof420_3 + pi
   rate = v_52()
   with v_52 = 1
53. R53: mtthmpt + cof420h2 <=> mthmpt + cof420
   rate = v_53()
   with v_53 = 1
54. R54: accoa + thmpt + h <=> mthmpt + co + coa
   rate = v_54()
   with v_54 = 1
55. R55: mthmpt + COM + na <=> thmpt + mteths + na_e
   rate = v_55()
   with v_55 = 1
56. R56: cob + mteths => com_s_s_cob + ch4
   rate = v_56()
   with v_56 = 1
57. R57: com_s_s_cob + dhmtpz => COM + cob + mthp
   rate = v_57()
   with v_57 = 1
58. R58: so3 + pep => pslac
   rate = v_58()
   with v_58 = 1
59. R59: pslac + h2o => slac + pi
   rate = v_59()
   with v_59 = 1
60. R60: slac + nad => a_3spyr + nadh + h
   rate = v_60()
   with v_60 = 1
61. R61: slac + nadp => a_3spyr + nadph + h
   rate = v_61()
   with v_61 = 1
62. R62: a_3spyr => sald + co2
   rate = v_62()
   with v_62 = 1
63. R63: co2 + h2o <=> hco3 + h
   rate = v_63()
   with v_63 = 1
64. R64: thf + fald => mlthf + h2o
   rate = v_64()
   with v_64 = 1
65. R65: ser + thmpt => mtthmpt + gly + h2o
   rate = v_65()
   with v_65 = 1
66. R66: co2 + fdxrd <=> co + h2o + fdox
   rate = v_66()
   with v_66 = 1
67. R67: co2 + mfr + nadh + h <=> fmfr + h2o + nad
   rate = v_67()
   with v_67 = 1
68. R68: h2 <=> 2 h + 2 electron
   rate = v_68()
   with v_68 = 1
69. R69: atp + dnad + nh3 => amp + ppi + nad
   rate = v_69()
   with v_69 = 1
70. R70: gln + h2o => glu + nh3
   rate = v_70()
   with v_70 = 1
71. R71: atp + glu + nh3 => adp + pi + gln
   rate = v_71()
   with v_71 = 1
72. R72: 16 atp + n2 + 8 fdxrd + 8 h + 16 h2o => 16 pi + 16 adp + 8 fdox + 2 nh3 + h2
   rate = v_72()
   with v_72 = 1
73. R73: cba <=> co2 + h2o
   rate = v_73()
   with v_73 = 1
74. R74: nh4 => h + nh3
   rate = v_74()
   with v_74 = 1
75. R75: succ + fad <=> fadh2 + fum
   rate = v_75()
   with v_75 = 1
76. R76: adp + pi + 3 h_e <=> atp + h2o + 3 h
   rate = v_76()
   with v_76 = 1
77. R77: ppi + h2o => 2 pi
   rate = v_77()
   with v_77 = 1
78. R78: atp + h2o => adp + pi
   rate = v_78()
   with v_78 = 1
79. R79: atp + prpp <=> pratp + ppi
   rate = v_79()
   with v_79 = 1
80. R80: pratp + h2o => pramp + ppi
   rate = v_80()
   with v_80 = 1
81. R81: pramp + h2o => prfa
   rate = v_81()
   with v_81 = 1
82. R82: prfa => prufa
   rate = v_82()
   with v_82 = 1
83. R83: ig3p => iacp + h2o
   rate = v_83()
   with v_83 = 1
84. R84: iacp + glu => hislp + a_2oxglu
   rate = v_84()
   with v_84 = 1
85. R85: hisl + nad => hisal + nadh + h
   rate = v_85()
   with v_85 = 1
86. R86: hisal + h2o + nad => his + nadh + h
   rate = v_86()
   with v_86 = 1
87. R87: hislp + h2o => hisl + pi
   rate = v_87()
   with v_87 = 1
88. R88: prufa + gln => ig3p + glu + aicar
   rate = v_88()
   with v_88 = 1
89. R89: a_4mop + coa + 2 fdox => mbcoa + co2 + 2 fdxrd + h
   rate = v_89()
   with v_89 = 1
90. R90: leu + a_2oxglu <=> a_4mop + glu
   rate = v_90()
   with v_90 = 1
91. R91: val + a_2oxglu <=> a_2oival + glu
   rate = v_91()
   with v_91 = 1
92. R92: a_2oival + coa + 2 fdox => mpcoa + co2 + 2 fdxrd + h
   rate = v_92()
   with v_92 = 1
93. R93: ile + a_2oxglu <=> a_3mop + glu
   rate = v_93()
   with v_93 = 1
94. R94: a_3mop + coa + 2 fdox => s2mbcoa + co2 + 2 fdxrd + h
   rate = v_94()
   with v_94 = 1
95. R95: emm + nad => a_2oxbut + co2 + nadh + h
   rate = v_95()
   with v_95 = 1
96. R96: a_2oxbut + a_2hethpp => a_2ahbut + thpp
   rate = v_96()
   with v_96 = 1
97. R97: a_2ahbut <=> a_3h3mop
   rate = v_97()
   with v_97 = 1
98. R98: a_23h3mop + nadp <=> a_3h3mop + nadph + h
   rate = v_98()
   with v_98 = 1
99. R99: a_23h3mop => a_3mop + h2o
   rate = v_99()
   with v_99 = 1
100. R100: alac_S <=> hmoa
   rate = v_100()
   with v_100 = 1
101. R101: a_23dhmb + nadp <=> hmoa + nadph + h
   rate = v_101()
   with v_101 = 1
102. R102: a_23dhmb => a_2oival + h2o
   rate = v_102()
   with v_102 = 1
103. R103: accoa + pyr + h2o => r2mm + coa
   rate = v_103()
   with v_103 = 1
104. R104: a_2sipmal <=> a_2ipmal + h2o
   rate = v_104()
   with v_104 = 1
105. R105: a_2r3sipmal <=> a_2ipmal + h2o
   rate = v_105()
   with v_105 = 1
106. R106: a_2r3sipmal + nad <=> a_2ip3os + nadh + h
   rate = v_106()
   with v_106 = 1
107. R107: pyr + thpp => a_2hethpp + co2
   rate = v_107()
   with v_107 = 1
108. R108: accoa + a_2oival + h2o => a_2sipmal + coa
   rate = v_108()
   with v_108 = 1
109. R109: a_2ip3os => a_4mop + co2
   rate = v_109()
   with v_109 = 1
110. R110: a_2mm + h2o => emm
   rate = v_110()
   with v_110 = 1
111. R111: s2mbcoa + fad => fadh2 + mbecoa
   rate = v_111()
   with v_111 = 1
112. R112: mbecoa + h2o => a_3h2mbcoa
   rate = v_112()
   with v_112 = 1
113. R113: a_3h2mbcoa + nad => nadh + h + maacoa
   rate = v_113()
   with v_113 = 1
114. R114: maacoa + coa => accoa + ppcoa
   rate = v_114()
   with v_114 = 1
115. R115: pyr + nh3 + nadh + h <=> ala + nad + h2o
   rate = v_115()
   with v_115 = 1
116. R116: gln + prpp + h2o => pram + ppi + glu
   rate = v_116()
   with v_116 = 1
117. R117: atp + citr + asp => amp + ppi + args5p
   rate = v_117()
   with v_117 = 1
118. R118: args5p => fum + arg
   rate = v_118()
   with v_118 = 1
119. R119: asp => asp_d
   rate = v_119()
   with v_119 = 1
120. R120: atp + asp + nh3 <=> amp + ppi + asn
   rate = v_120()
   with v_120 = 1
121. R121: oaa + glu <=> asp + a_2oxglu
   rate = v_121()
   with v_121 = 1
122. R122: gln + a_2oxglu + nadph + h => 2 glu + nadp
   rate = v_122()
   with v_122 = 1
123. R123: atp + asp + h2o + glu <=> amp + ppi + asn + glu
   rate = v_123()
   with v_123 = 1
124. R124: gln + nadph + a_2oxglu + h => nadp + 2 glu
   rate = v_124()
   with v_124 = 1
125. R125: nh3 + nadph + a_2oxglu + h => nadp + glu + h2o
   rate = v_125()
   with v_125 = 1
126. R126: cdpdg + ser => cmp + ps
   rate = v_126()
   with v_126 = 1
127. R127: ophser + h2o => thr + pi
   rate = v_127()
   with v_127 = 1
128. R128: atp + hser => adp + ophser
   rate = v_128()
   with v_128 = 1
129. R129: hser + nad <=> asp4sa + nadh + h
   rate = v_129()
   with v_129 = 1
130. R130: hser + nadp <=> asp4sa + nadph + h
   rate = v_130()
   with v_130 = 1
131. R131: atp + asp => adp + a_4pasp
   rate = v_131()
   with v_131 = 1
132. R132: ser + igp <=> trp + g3p + h2o
   rate = v_132()
   with v_132 = 1
133. R133: dplr + nad => lprtn + nadh + h
   rate = v_133()
   with v_133 = 1
134. R134: glu + a_3phpyr => a_3pser + a_2oxglu
   rate = v_134()
   with v_134 = 1
135. R135: a_3pser + h2o => ser + pi
   rate = v_135()
   with v_135 = 1
136. R136: a_3pg + nad <=> a_3phpyr + nadh + h
   rate = v_136()
   with v_136 = 1
137. R137: a_4pasp + nadph + h => asp4sa + pi + nadp
   rate = v_137()
   with v_137 = 1
138. R138: cys + a_2oxglu <=> mpyr + glu
   rate = v_138()
   with v_138 = 1
139. R139: cys + a_2oxglu <=> mpyr + dlglu
   rate = v_139()
   with v_139 = 1
140. R140: cysteate + a_2oxglu <=> a_3spyr + glu
   rate = v_140()
   with v_140 = 1
141. R141: a_3slala + a_2oxglu => a_3sfpyr + glu
   rate = v_141()
   with v_141 = 1
142. R142: a_3spyr + nadh + h <=> a_3slac + nad
   rate = v_142()
   with v_142 = 1
143. R143: sahc + h2o => adn + hcys
   rate = v_143()
   with v_143 = 1
144. R144: a_5mthg_e + hcys => mthg_e + met
   rate = v_144()
   with v_144 = 1
145. R145: dna + sam => dna5mc + sahc
   rate = v_145()
   with v_145 = 1
146. R146: atp + met + h2o => pi + ppi + sam
   rate = v_146()
   with v_146 = 1
147. R147: sam + h => sama + co2
   rate = v_147()
   with v_147 = 1
148. R148: a_5mta + pi => ade + mtr1p
   rate = v_148()
   with v_148 = 1
149. R149: lct + h2o <=> cys + nh3 + a_2oxbut
   rate = v_149()
   with v_149 = 1
150. R150: lct + h2o => hcys + nh3 + pyr
   rate = v_150()
   with v_150 = 1
151. R151: a_5mta + pi <=> mtr1p + ade
   rate = v_151()
   with v_151 = 1
152. R152: sahc + h2o => srhc + ade
   rate = v_152()
   with v_152 = 1
153. R153: srhc => hcys + dhptdn
   rate = v_153()
   with v_153 = 1
154. R154: asp4sa + pyr => a_23dpa + 2 h2o
   rate = v_154()
   with v_154 = 1
155. R155: tdpa + nadp <=> a_23dpa + nadph + h
   rate = v_155()
   with v_155 = 1
156. R156: tdpa + nadp => a_23dpa + nadph + h
   rate = v_156()
   with v_156 = 1
157. R157: s26dap + a_2oxglu <=> sdaop + glu
   rate = v_157()
   with v_157 = 1
158. R158: s26dap + h2o => succ + a_26dap
   rate = v_158()
   with v_158 = 1
159. R159: a_26dap + a_2oxglu <=> tdpa + glu + h2o
   rate = v_159()
   with v_159 = 1
160. R160: a_26dap <=> M26daP
   rate = v_160()
   with v_160 = 1
161. R161: M26daP => lys + co2
   rate = v_161()
   with v_161 = 1
162. R162: hmisc <=> btc + h2o
   rate = v_162()
   with v_162 = 1
163. R163: lys => a_36dahx
   rate = v_163()
   with v_163 = 1
164. R164: tdpa + nad <=> a_23dpa + nadh + h
   rate = v_164()
   with v_164 = 1
165. R165: accoa + h2o + a_2oxglu => hbtc + coa
   rate = v_165()
   with v_165 = 1
166. R166: sama + spmd => a_5mta + spermn + h
   rate = v_166()
   with v_166 = 1
167. R167: cbp + orn <=> pi + citr
   rate = v_167()
   with v_167 = 1
168. R168: crtn + h2o => mhdt + nh3
   rate = v_168()
   with v_168 = 1
169. R169: arg => agm + co2
   rate = v_169()
   with v_169 = 1
170. R170: accoa + glu => coa + aglu
   rate = v_170()
   with v_170 = 1
171. R171: atp + aglu => adp + aglup
   rate = v_171()
   with v_171 = 1
172. R172: aglup + nadph + h => agsa + pi + nadp
   rate = v_172()
   with v_172 = 1
173. R173: agsa + glu => nacorn + a_2oxglu
   rate = v_173()
   with v_173 = 1
174. R174: nacorn + glu <=> orn + aglu
   rate = v_174()
   with v_174 = 1
175. R175: e4hglu + a_2oxglu => hoxglu + glu
   rate = v_175()
   with v_175 = 1
176. R176: agm + h2o => ptrc + urea
   rate = v_176()
   with v_176 = 1
177. R177: sama + ptrc => a_5mta + spmd + h
   rate = v_177()
   with v_177 = 1
178. R178: cbp + adp => nh3 + co2 + atp
   rate = v_178()
   with v_178 = 1
179. R179: orn => pro + nh3
   rate = v_179()
   with v_179 = 1
180. R180: a_34hpp + glu => a_2oxglu + tyr
   rate = v_180()
   with v_180 = 1
181. R181: tyr => tyrmn + co2
   rate = v_181()
   with v_181 = 1
182. R182: tyr + a_2oxglu <=> a_34hpp + glu
   rate = v_182()
   with v_182 = 1
183. R183: dhphe => dpmn + co2
   rate = v_183()
   with v_183 = 1
184. R184: dhpeg + nad <=> dhma + nadh + h
   rate = v_184()
   with v_184 = 1
185. R185: Nmtyr + sam => hrdn + sahc
   rate = v_185()
   with v_185 = 1
186. R186: phe + a_2oxglu <=> ppyr + glu
   rate = v_186()
   with v_186 = 1
187. R187: atp + pac + coa <=> amp + ppi + phaccoa
   rate = v_187()
   with v_187 = 1
188. R188: a_3dhq <=> a_3dsk + h2o
   rate = v_188()
   with v_188 = 1
189. R189: skm + nadp <=> a_3dsk + nadph + h
   rate = v_189()
   with v_189 = 1
190. R190: atp + skm => adp + shk3p
   rate = v_190()
   with v_190 = 1
191. R191: pep + shk3p <=> pi + a_5cpsk
   rate = v_191()
   with v_191 = 1
192. R192: a_5cpsk => chrs + pi
   rate = v_192()
   with v_192 = 1
193. R193: chrs + gln => anth + pyr + glu
   rate = v_193()
   with v_193 = 1
194. R194: chrs + nh3 => anth + pyr + h2o
   rate = v_194()
   with v_194 = 1
195. R195: npran + ppi <=> anth + prpp
   rate = v_195()
   with v_195 = 1
196. R196: npran <=> cpad5p
   rate = v_196()
   with v_196 = 1
197. R197: cpad5p <=> igp + co2 + h2o
   rate = v_197()
   with v_197 = 1
198. R198: ser + indole => trp + h2o
   rate = v_198()
   with v_198 = 1
199. R199: igp <=> indole + g3p
   rate = v_199()
   with v_199 = 1
200. R200: chrs <=> prph
   rate = v_200()
   with v_200 = 1
201. R201: prph + nad <=> a_34hpp + co2 + nadh + h
   rate = v_201()
   with v_201 = 1
202. R202: prph <=> ppyr + h2o + co2
   rate = v_202()
   with v_202 = 1
203. R203: agnt => phe + h2o + co2
   rate = v_203()
   with v_203 = 1
204. R204: prph + nad => a_34hpp + co2 + nadh + h
   rate = v_204()
   with v_204 = 1
205. R205: asp4sa + dkfp => addth + hpap_e
   rate = v_205()
   with v_205 = 1
206. R206: addth + h2o + nad => a_3dhq + nh3 + nadh + h
   rate = v_206()
   with v_206 = 1
207. R207: mglyx + f1p => dkfp + glyald
   rate = v_207()
   with v_207 = 1
208. R208: asp + atp + nh3 => ppi + amp + asn
   rate = v_208()
   with v_208 = 1
209. R209: trnaasnyl + h2o => asn + 2 h + trnaasn
   rate = v_209()
   with v_209 = 1
210. R210: ade + prpp => amp + ppi
   rate = v_210()
   with v_210 = 1
211. R211: aicar + ppi <=> a_5a4ic + prpp
   rate = v_211()
   with v_211 = 1
212. R212: gmp + ppi <=> gua + prpp
   rate = v_212()
   with v_212 = 1
213. R213: capri <=> cair
   rate = v_213()
   with v_213 = 1
214. R214: ditp + h2o => disnp + ppi
   rate = v_214()
   with v_214 = 1

This is Goyal2014 - Genome-scale metabolic model of M.maripaludis S2 (BioModels MODEL1304120000).



Constraint-based genome-scale Metabolic Model of Methanococcus maripaludis S2 (part 1 of 2)